Type: protein
Organism: Homo sapiens

Curated causal relations that act on it:
APC-c (complex: CDC27, CDC16, CDC26, ANAPC13, ANAPC1, ANAPC11, CDC23, ANAPC7, ANAPC5, ANAPC4, ANAPC2, ANAPC10) destabilizes [this protein] by polyubiquitination.
  Evidence (PMID 32203416; Homo sapiens, pancreatic ductal adenocarcinoma cell): Apo-PIWIL1 functions as a co-activator for APC/C ubiquitin ligase. Here, we show that in the absence of piRNAs, human PIWIL1 in PDAC functions as an oncoprotein by activating the anaphase promoting complex/cyclosome (APC/C) E3 complex, which then targets a critical cell adhesion-related protein, [this protein], to enhance PDAC metastasis.

Regulated entity: PNN
Identifier: Q9H307
Protein name: Pinin